Curated chemical-gene interactions, Comparative Toxicogenomics Database
Organism: Rattus norvegicus

Interactions in context:
- the compound inhibits the reaction [SLC6A2 protein results in increased uptake of 1-Methyl-4-phenylpyridinium] (PMID 24841869)
- the compound inhibits the reaction [SLC6A3 protein results in increased uptake of 1-Methyl-4-phenylpyridinium] (PMID 24841869)
- the compound inhibits the reaction [SLC6A4 protein results in increased uptake of Serotonin] (PMID 24841869)

Compound: 4-methylaminorex (MeSH C000081)
